# Neuraminidase (gene NA, UniProt P03470, HMDBP14385)

Organism: Influenza A virus (A/Wilson-Smith/1933(H1N1))
EC: 3.2.1.18
Specific function: Unlike other strains, A/WSN/33 neuraminidase binds and activates plasminogen into plasmin in the vicinity of HA so that activated plasmin cleaves HA rendering the virus infectious.Catalyzes the removal of terminal sialic acid residues from viral and cellular glycoconjugates. Cleaves off the terminal sialic acids on the glycosylated HA during virus budding to facilitate virus release. Additionally helps virus spread through the circulation by further removing sialic acids from the cell surface. These cleavages prevent self-aggregation and ensure the efficient spread of the progeny virus from cell to cell. Otherwise, infection would be limited to one round of replication. Described as a receptor-destroying enzyme because it cleaves a terminal sialic acid from the cellular receptors. May facilitate viral invasion of the upper airways by cleaving the sialic acid moieties on the mucin of the airway epithelial cells. Likely to plays a role in the budding process through its association with lipid rafts during intracellular transport. May additionally display a raft-association independent effect on budding. Plays a role in the determination of host range restriction on replication and virulence. Sialidase activity in late endosome/lysosome traffic seems to enhance virus replication.
Domains: Neur (PF00064)

## Gene Ontology
Biological process: carbohydrate metabolic process; viral budding from plasma membrane
Cellular component: host cell plasma membrane; integral to membrane; virion membrane
Molecular function: exo-alpha-(2->8)-sialidase activity; exo-alpha-(2->6)-sialidase activity; exo-alpha-(2->3)-sialidase activity; metal ion binding

## References
PMID 16192481, PMID 15567494, PMID 15744059, PMID 7077751, PMID 8560787, PMID 10864667, PMID 16140748